iCBG21FR (BioModels MODEL2102050001): G cgb00622
Organism: Corynebacterium glutamicum ATCC 13032
2 reactions and 4 genes.

1. Benzoate 1,2-dioxygenase (BZ12DOX), EC 1.14.12.10
   Nicotinamide adenine dinucleotide - reduced + H+ + O2 + Benzoate -> Nicotinamide adenine dinucleotide + Cis-1,2-Dihydroxycyclohexa-3,5-diene-1-carboxylate  (cytosol)
   Genes: lcl_NC_006958_1_prot_WP_011015095_1_2287 or (lcl_NC_006958_1_prot_WP_003859226_1_2288 and lcl_NC_006958_1_prot_WP_011015095_1_2287) or (lcl_NC_006958_1_prot_WP_003859226_1_2288 and lcl_NC_006958_1_prot_WP_011015094_1_2286 and lcl_NC_006958_1_prot_WP_011015095_1_2287)
   Rhea 12636, 12635; KEGG R05621; MetaNetX MNXR96359

2. 1,2-dihydrodihydroxybenzoate dehydrogenase (BZDIOLDH), EC 1.3.1.25
   Nicotinamide adenine dinucleotide + Cis-1,2-Dihydroxycyclohexa-3,5-diene-1-carboxylate -> Nicotinamide adenine dinucleotide - reduced + Catechol + CO2  (cytosol)
   Genes: lcl_NC_006958_1_prot_WP_011015096_1_2289
   Rhea 11563, 11561; KEGG R00813; MetaNetX MNXR96366